Testis-specific chromodomain protein Y 1 (gene CDY1, UniProt Q9Y6F8, HMDBP00033, locus Yq11.23)

Organism: Homo sapiens
Type: enzyme
EC: 2.3.1.48
Location: Nucleus
General function: Involved in chromatin binding
Specific function: Has histone acetyltransferase activity, with a preference for histone H4.
Domains: Chromo (PF00385), ECH (PF00378)

Reactions
Acetyl-CoA+[histone] = Coenzyme A+acetyl-[histone] (experimental data)

Associated metabolites
Acetyl-CoA; Coenzyme A

Gene Ontology
Biological process: spermatogenesis; histone acetylation
Cellular component: nucleus
Component: organelle; membrane-bounded organelle; intracellular membrane-bounded organelle; nucleus; organelle part; intracellular organelle part; chromosomal part; chromatin
Function: binding; catalytic activity; chromatin binding
Molecular function: histone acetyltransferase activity
Process: metabolic process; cellular process; cellular component organization at cellular level; organelle organization; chromosome organization; chromatin organization; chromatin assembly or disassembly

References
PMID 15489334, PMID 9381176, PMID 10192397, PMID 12072557